# N-Methylputrescine
KEGG compound C02723

## Properties
* Formula: C5H14N2
* Exact mass: 102.1157
* Mol weight: 102.18

## Reactions
* S-Adenosyl-L-methionine + Putrescine <=> S-Adenosyl-L-homocysteine + N-Methylputrescine (R01153, EC 2.1.1.53)
* N-Methylputrescine + Oxygen + H+ <=> 1-Methylpyrrolinium + Hydrogen peroxide + Ammonia (R04027, EC 1.4.3.21)
* N-Methylputrescine + Oxygen + H2O <=> 4-Methylaminobutanal + Hydrogen peroxide + Ammonia (R05334, EC 1.4.3.22)

## Pathways
* Tropane, piperidine and pyridine alkaloid biosynthesis (map00960)
* Metabolic pathways (map01100)
* Biosynthesis of secondary metabolites (map01110)

## Cross-references
* PubChem: 5685
* KNApSAcK: C00034611
* NIKKAJI: J386.707B
